Reaction: H(+) + ADP + 2-dehydro-3-deoxy-6-phospho-D-galactonate = ATP + 2-dehydro-3-deoxy-D-gluconate
Mass and charge balanced.
Compounds:
- H(+) (MNXM1; mnx:PROTON), H, charge 1, SMILES [H+]
- ADP (MNXM40333; chebi:456216), C10H12N5O10P2, charge -3, SMILES NC1=NC=NC2=C1N=CN2[C@@H]1O[C@H](COP(=O)([O-])OP(=O)([O-])[O-])[C@@H](O)[C@H]1O
- 2-dehydro-3-deoxy-6-phospho-D-galactonate (MNXM90136; chebi:58298), C6H8O9P, charge -3, SMILES O=C([O-])C(=O)C[C@@H](O)[C@H](O)COP(=O)([O-])[O-]
- ATP (MNXM3; chebi:30616), C10H12N5O13P3, charge -4, SMILES NC1=NC=NC2=C1N=CN2[C@@H]1O[C@H](COP(=O)([O-])OP(=O)([O-])OP(=O)([O-])[O-])[C@@H](O)[C@H]1O
- 2-dehydro-3-deoxy-D-gluconate (MNXM440; chebi:57990), C6H9O6, charge -1, SMILES O=C([O-])C(=O)C[C@H](O)[C@H](O)CO

The same reaction in each source database:
- ModelSEED: ATP + 2-keto-3-deoxygluconate = ADP + H+ + 2-Dehydro-3-deoxy-D-galactonate 6-phosphate

Names: ATP:2-dehydro-3-deoxy-D-gluconate 6-phosphotransferase; R01541; 2-dehydro-3-deoxygluconokinase
EC numbers: 2.7.1.45 (2-dehydro-3-deoxygluconokinase)
Source identifiers: ModelSEED rxn15220
MetaNetX MNXR173220
